cib2 (ZFIN:ZDB-GENE-040426-1663)
Organism: Danio rerio
Type: Gene Ontology causal activity model

Annotated activities:
- cib2 acts causally upstream of or within camera-type eye development [mutant phenotype: PMID 23023331]
- cib2 acts causally upstream of or within mechanosensory behavior [mutant phenotype: PMID 23023331]
- cib2 acts causally upstream of or within neuromast development [mutant phenotype: PMID 23023331]